Pathway figure: Drosophila melanogaster as a model to study innate immune memory
Paper: Drosophila melanogaster as a model to study innate immune memory. Marta Arch, et al. Front Microbiol. 2022;13:991678. PMC9630750, F2
Text mining of the figure suggests these Drosophila melanogaster genes: psh, GNBP3, Dif, SPE, spz, Myd88, cact, PGRP-SA, GNBP1, modSP, Duox, Go, Atf-2, Mekk1, PGRP-LC, PGRP-LE, Rel, imd, Fadd, Dredd
Text mining of the figure suggests these Homo sapiens genes: MYD88, ATF2, REL, FADD
Text mining of the figure suggests these Mus musculus genes: di, Myd88, Atf2, Rel, Fadd

Caption: Immune recognition of microorganisms in Drosophila. The two major pathways that sense bacteria and fungi in fruit flies are the Toll pathway (left) and the immune deficiency (Imd) pathway (right). Both pathways function in the fat body for the production of antimicrobial peptides (AMP) by activating the expression of NF-κB-like factors, which are highly conserved among species. In addition, the Imd pathway also functions in the epithelial surfaces. The Imd pathway is activated when DAP-type peptidoglycan from gram-negative bacteria, and some gram-positive, binds to Peptidoglycan Recognition Proteins (PGRPs), and this activation leads to the generation of AMP and synthesis of Duox enzyme for the production of reactive oxygen species (ROS). Gram-positive bacteria contain lys-type peptidoglycan, which is recognized by PGRP-SA and Gram Negative Bacteria Protein (GNBP) 1, and GNBP3 binds to β-glucans of yeasts and fungi, leading to the activation of the Toll pathway. This pathway can also be triggered by danger signals like proteases or abnormal cell death that activates the protease Persephone (Psh). In all cases, the activation of the Toll pathway triggers a proteolytic cascade that activates the protease Spätzle- processing enzyme (SPE). This protein will cleave Spätzle (Spz). As a result of the activation of the Toll pathway, the transcription factors Dorsal-related immunity factor (Dif) or Dorsal (Dl) will translocate to the nucleus, thus inducing the expression of AMP genes like drosomycin. Similarly, the activation of the Imd pathway induces the nuclear translocation of the transcription factor Relish (Rel) and induction of the expression of AMP genes, such as diptericin. The generation of ROS is induced by the activation of Duox in the presence of uracil. This is caused by the activation of a G protein-coupled receptor (GPCR), which promotes the release of calcium from the endoplasmic reticulum. This signaling pathway, together with the activation of the Imd pathway, contributes to the expression of the Duox enzyme during infection. Atf2, activating transcription factor 2; Dredd, death-related ced-3/Nedd2-like caspase; Fadd, FAS-associated death domain ortholog; Gαq, G protein αq-subunit; IKK, inhibitor of NF-κB kinase; MKK3, MAPK kinase 3; modSP, modular serine protease; Tak1, TGFβ-activated kinase 1. Adapted from and .
